zaprinast
organism not stated, Comparative Toxicogenomics Database, MeSH C011145

Zaprinast results in decreased activity of protein:
- PDE5A (PMID 16325476)
